T-box(Pro) regulon
Bacillus licheniformis DSM 13, RegPrecise 3

Biological process: Amino acid metabolism
Effector: Pro-tRNA
Regulator family: RF00230
Regulog: T-box(Pro) - Bacillales
Regulator type: RNA regulatory element
Size: 3 genes in 2 operons
Method: comparative genomics reconstruction; positions are relative to the first gene's start codon

Regulated operons:
- proI. Element: AAGACGCGATGAAGA... at -153 (score 93.9). Genes: proI (BLi02549): Pyrroline-5-carboxylate reductase (EC 1.5.1.2).
- proB-proA. Element: CACGAGCGTTGAAGA... at -282 (score 99.6). Genes: proB (BLi01412): Glutamate 5-kinase (EC 2.7.2.11); proA (BLi01413): Gamma-glutamyl phosphate reductase (EC 1.2.1.41).
